Calcitonin biosynthesis in thyroid C cell (Human)
Organism: Homo sapiens
Type: Gene Ontology causal activity model
Calcitonin biosynthesis in thyroid C cells. CALCA transcription: CREB1 (human TT cells, PMID:7476962, PMID:1335241), NKX2-1/TTF-1 (rat data PMID:9819427, PMID:17412341; ISS from RGD:3866) and the Ca2+-dependent repressor DREAM/KCNIP3 (PMID:16840549; Ca2+ relieves DRE binding). Not modelled: calcitonin-specific exon 4 inclusion (TIAR PMID:12917321, SRSF6 PMID:12549914), and the convertase cleaving procalcitonin at the multibasic sites (cleavages seen in human MTC, PMID:2572526, PMID:3490472; enzyme not identified in C cells, PMID:12114822); CPE omitted. PAM is represented by its PHM activity only (GO:0004504), the step toward calcitonin Pro-NH2 (UniProt P01258 residue 116); C-cell substrate/location ISS from rat (RGD:3252; PMID:1572293, PMID:2744211). Transcription -> PAM seams are curator inference (IC). Sources read at abstract level.

Activities in causal order:
1. DNA-binding transcription activator activity, RNA polymerase II-specific, enabled by CREB1 [PMID 7476962]
   input: CALCA [PMID 7476962]
   occurs in: nucleus (part of parafollicular cell) [PMID 7476962]
   part of: positive regulation of transcription by RNA polymerase II [PMID 1335241, PMID 7476962]
   is causally upstream of, positive effect (+) step 4 (PAM peptidylglycine monooxygenase activity) [PMID 7476962]

2. DNA-binding transcription activator activity, RNA polymerase II-specific, enabled by NKX2-1 [GO_REF:0000024]
   input: CALCA [GO_REF:0000024]
   occurs in: nucleus (part of parafollicular cell) [GO_REF:0000024]
   part of: positive regulation of transcription by RNA polymerase II [GO_REF:0000024]
   is causally upstream of, positive effect (+) step 4 (PAM peptidylglycine monooxygenase activity) [GO_REF:0000024]

3. DNA-binding transcription repressor activity, RNA polymerase II-specific, enabled by KCNIP3 [PMID 16840549]
   input: CALCA [PMID 16840549]
   occurs in: nucleus (part of parafollicular cell) [PMID 16840549]
   part of: negative regulation of transcription by RNA polymerase II [PMID 16840549]
   small-molecule inhibitor (-): calcium(2+)
   is causally upstream of, negative effect (-) step 4 (PAM peptidylglycine monooxygenase activity) [PMID 16840549]

4. peptidylglycine monooxygenase activity, enabled by PAM [PMID 2357221]
   input: CALCA [GO_REF:0000024]
   occurs in: secretory granule lumen (part of parafollicular cell) [GO_REF:0000024]
   part of: peptide amidation (part of peptide hormone processing) [PMID 2357221]
   directly positively regulates (+) step 5 (CALCA hormone activity) [PMID 2572526]

5. hormone activity, enabled by CALCA [PMID 35324283]
   occurs in: extracellular region [PMID 18057382]
   part of: calcitonin family receptor signaling pathway [PMID 35324283]

Gene products: CALCA, CREB1, KCNIP3, NKX2-1, PAM